N,N'-diphenyl-4-methoxybenzamidine
Rattus norvegicus, Comparative Toxicogenomics Database, MeSH C443260

Effects on cell and tissue processes:
- N,N'-diphenyl-4-methoxybenzamidine results in increased ATP hydrolysis activity, in Liver, Mitochondria (PMID 29128607)
